Candidate Homo sapiens genes, from OCR of the figure and alias matching: CRABP2, FABP5, ALDH1A1, STRA6, CXCL12, CXCR4, CRABP1, RDH10

Caption: Multiple mechanisms disrupt RAR activity in breast cancer, and several therapeutic approaches can reestablish effective retinoid signaling. (i) Epigenetic modulation: Histone deacetylase (HDAC) inhibitors and DNA methyltransferase inhibitors relieve promoter repression at RAR target genes, particularly RARβ2, restoring ligand-dependent transcription. (ii) Pharmacologic restoration of ligand availability: Administration of all-trans retinoic acid or synthetic retinoids such as tamibarotene can re-engage RAR signaling, especially when combined with chemotherapy or pathway-targeted agents that enhance differentiation responses. (iii) Targeting intracellular retinoid routing: Increasing CRABP2 or reducing FABP5 shifts ATRA delivery toward RARα and away from PPARβ/δ, promoting tumor-suppressive differentiation pathways. (iv) Disrupting tumor-initiating and stromal resistance programs: Inhibition of ALDH1A1 reduces retinoid-driven stemness, while blockade of CXCL12–CXCR4 signaling counteracts stromal-driven resistance. Together, these strategies highlight multiple points of intervention capable of restoring RAR function in retinoid-refractory breast cancers
Paper: Association of retinoids, retinoic acid receptors and epigenetics in breast cancer. Łukasz Szymański, et al. Oncogene. 2026 Feb 20;45(11). PMC12987723, F3
Pathway figure: Therapeutic strategies to restore retinoic acid receptor (RAR) signaling in breast cancer
